Organism: Homo sapiens

Receptors in cell-cell communication lists:
CFTR (Cystic fibrosis transmembrane conductance regulator): listed by MetaLinksDB; metabolite activation; score 700

Ligand: 1-Heptanol